Regulator: SLC26A9 (solute carrier family 26 member 9)
Organism: Homo sapiens
Source: CollecTRI2
Regulator class: other regulator or complex
Content: signed links from curated resources and from text mining of abstracts (ExTRI2); counts in brackets are statements of an increase or a decrease

Activated targets (1):
- SLC26A9 (solute carrier family 26 member 9): GOA; PMID 20658517
